L-lysine biosynthesis via DAP pathway in Burkholderia pseudomallei (strain 1106a)

Class: Amino-acid biosynthesis

Sub-pathway: (S)-tetrahydrodipicolinate from L-aspartate
Step 4 of 4: 4-hydroxy-tetrahydrodipicolinate reductase, gene dapB (BURPS1106A_3453), UniProt A3NZB9, EC 1.17.1.8
  (S)-2,3,4,5-tetrahydrodipicolinate + NAD(+) + H2O = (2S,4S)-4-hydroxy-2,3,4,5-tetrahydrodipicolinate + NADH + H(+) [RHEA:35323]
  (S)-2,3,4,5-tetrahydrodipicolinate + NADP(+) + H2O = (2S,4S)-4-hydroxy-2,3,4,5-tetrahydrodipicolinate + NADPH + H(+) [RHEA:35331]
  Location: Cytoplasm
  Evidence for the pathway: by sequence model

Sub-pathway: LL-2,6-diaminopimelate from (S)-tetrahydrodipicolinate (succinylase route)
Step 1 of 3: 2,3,4,5-tetrahydropyridine-2,6-dicarboxylate N-succinyltransferase, gene dapD (BURPS1106A_2505), UniProt A3NWP3, EC 2.3.1.117
  (S)-2,3,4,5-tetrahydrodipicolinate + succinyl-CoA + H2O = (S)-2-succinylamino-6-oxoheptanedioate + CoA [RHEA:17325]
  Location: Cytoplasm
  Evidence for the pathway: by sequence model
Step 3 of 3: Succinyl-diaminopimelate desuccinylase, gene dapE (BURPS1106A_2507), UniProt A3NWP5, EC 3.5.1.18
  N-succinyl-(2S,6S)-2,6-diaminopimelate + H2O = (2S,6S)-2,6-diaminopimelate + succinate [RHEA:22608]
  Cofactors: Zn(2+), Co(2+)
  Function: Catalyzes the hydrolysis of N-succinyl-L,L-diaminopimelic acid (SDAP), forming succinate and LL-2,6-diaminopimelate (DAP), an intermediate involved in the bacterial biosynthesis of lysine and meso-diaminopimelic acid, an essential component of bacterial cell walls.
  Evidence for the pathway: by sequence model

Sub-pathway: DL-2,6-diaminopimelate from LL-2,6-diaminopimelate
Step 1 of 1: Diaminopimelate epimerase, gene dapF (BURPS1106A_0209), UniProt A3NQ71, EC 5.1.1.7
  (2S,6S)-2,6-diaminopimelate = meso-2,6-diaminopimelate [RHEA:15393]
  Location: Cytoplasm
  Evidence for the pathway: by sequence model
